Curated chemical-gene interactions, Comparative Toxicogenomics Database
Organism: Equus caballus

Interactions in context:
- [Oxygen deficiency results in increased expression of SLC2A1 protein] which results in increased uptake of the compound (PMID 18973239)

Compound: Glucose (MeSH D005947)
